Pathway figure: Genes mapping to KEGG pathway for hedgehog signaling
Paper: Transcriptomic Analysis in a Drosophila Model Identifies Previously Implicated and Novel Pathways in the Therapeutic Mechanism in Neuropsychiatric Disorders. Priyanka Singh, et al. Front Neurosci. 2011;5:161. PMC3071501, F10
Automatic matches of the figure's words to Homo sapiens gene names (unchecked): SMO, SUFU, RAB23

Caption: Genes mapping to KEGG pathway for hedgehog signaling. Pink boxes represent upregulated genes in AED untreated flies. These genes are Rab23 (CG2108 gene product from transcript CG2108-RA), dpp (decapentaplegic), and fu (fused). Green boxes represent other members in the pathway database for Drosophila melanogaster.
